Relations of Homo sapiens MIR4455 in Comparative Toxicogenomics Database, through Pathway Commons

MIR4455 is affected by isoprene [PMID 31765140]; progesterone [PMID 30328349]; sodium arsenite [PMID 28972549].